Ligand: Fgf8
Organism: Mus musculus
Protein name: Fibroblast growth factor 8

Receptors in cell-cell communication lists:
1. Fgfr3 (Fibroblast growth factor receptor 3): listed by Baccin 2020, Cain 2020, CellChatDB v2, CellTalkDB, ConnectomeDB2025, Ding 2016, LIANA mouse consensus, NicheNet v1, Skelly 2018, Yuzwa 2016; FGF signalling; secreted signaling; inferred from the human pair; GrowthFactor; secreted ligand; curators' verdict: not expressed; PMID 4393358, 16597617, 10574949, 15830353, 8663044, 11486033
2. Fgfr2 (Fibroblast growth factor receptor 2): listed by Baccin 2020, Cain 2020, CellChatDB v2, CellTalkDB, ConnectomeDB2025, Ding 2016, LIANA mouse consensus, NicheNet v1, Skelly 2018; FGF signalling; secreted signaling; inferred from the human pair; GrowthFactor; secreted ligand; curators' verdict: not expressed; PMID 4393358, 15830353, 8582274, 16597617, 8663044, 10751172
3. Fgfr4 (Fibroblast growth factor receptor 4): listed by Baccin 2020, Cain 2020, CellChatDB v2, CellTalkDB, ConnectomeDB2025, LIANA mouse consensus, NicheNet v1, Skelly 2018, Yuzwa 2016; FGF signalling; secreted signaling; inferred from the human pair; GrowthFactor; secreted ligand; curators' verdict: not expressed; PMID 4393358, 16597617, 10736564, 8663044
4. Fgfr1 (Fibroblast growth factor receptor 1): listed by Baccin 2020, Cain 2020, CellChatDB v2, CellTalkDB, ConnectomeDB2025, LIANA mouse consensus, NicheNet v1, Skelly 2018; FGF signalling; secreted signaling; GrowthFactor; secreted ligand; curators' verdict: not expressed; PMID 4393358, 23403721, 10574949, 8582274, 16597617, 8290257
5. Fgfrl1 (Fibroblast growth factor receptor-like 1): listed by CellTalkDB, ConnectomeDB2025, LIANA mouse consensus, NicheNet v1; inferred from the human pair; predicted; PMID 23112089, 19920134, 19715689
6. Ar (Androgen receptor): listed by NicheNet v1; predicted
7. Pik3cb (Phosphatidylinositol 4,5-bisphosphate 3-kinase catalytic subunit beta isoform): listed by NicheNet v1; predicted